KAT5 (K(lysine) acetyltransferase 5)
Signalling relations curated in SPIKE. Organism: Homo sapiens.

Member of: NuA4 (complex); HTATIP-UBE2N (complex)
Upstream: PML activates (+) KAT5 by physical interaction [Wu 2009, PMID 19150978]
Upstream: MDM2 inhibits (-) KAT5 by physical interaction. Mediation of its degradation by the proteosome [Squatrito 2006, PMID 16904321]
Upstream: CDK1 activates (+) KAT5 by phosphorylation [Lemercier 2003, PMID 12468530]
Upstream: KAT5 activates (+) KAT5 by acetylation [Wang 2010, PMID 20100829]
Upstream: SIRT1 inhibits (-) KAT5 by deacetylation [Wang 2010, PMID 20100829]
Upstream: EP400 inhibits (-) KAT5 by physical interaction [Park 2010, PMID 20351180]
Upstream: CDKN2A inhibits (-) KAT5 by physical interaction. ARF !! [Sherr 2006, PMID 16915296]
Downstream: KAT5 activates (+) AR by acetylation [Wu 2009, PMID 19150978]
Downstream: KAT5 activates (+) MYC by acetylation [Wu 2009, PMID 19150978]
Downstream: KAT5 activates (+) TP53 by acetylation [Lochhead 2006, PMID 17188038]
Downstream: KAT5 activates (+) H3 by acetylation, acting on H3C7 [Kimura 1998, PMID 10096020]
Downstream: KAT5 activates (+) H2A by acetylation, acting on H2AZ1 [Kimura 1998, PMID 10096020]
Downstream: KAT5 activates (+) H4 by acetylation, acting on H4C15 [Kimura 1998, PMID 10096020]
Downstream: KAT5 activates (+) KAT5 by acetylation [Wang 2010, PMID 20100829]
Downstream: KAT5 activates (+) PRKDC by acetylation [Jiang 2006, PMID 16603769]
Downstream: KAT5 activates (+) ATM by acetylation [Sun 2005, PMID 16141325]
Interacts with: HNRNPH3 (IP) [PMID 16169070]; AR (IP) [PMID 10364196, 16713569]; IK (IP) [PMID 16169070]; ACTL6A (Y2H) [PMID 17145710]; NDUFV2 (IP) [PMID 16169070]; CAV2 (IP) [PMID 10212252]; IL9R [PMID 10486269]; CBX8 (IP) [PMID 16169070]; DXO (Y2H) [PMID 14667819]; TRIB3 (IP) [PMID 16169070]; PLEKHA4 (IP) [PMID 16169070]; FAM135B (Y2H) [PMID 16169070]; MRGBP (Y2H) [PMID 17145710]; C1orf174 (Y2H) [PMID 16169070, 17145710]; TELO2 (Y2H) [PMID 16169070]; EFNA1 (IP) [PMID 16169070]; ACTB (Y2H) [PMID 17145710]; PDCD5 (IP) [PMID 16169070]; NAP1L5 (IP) [PMID 16169070]; STAT3 (IP) [PMID 12551922, 16713569]; GAPDH (IP) [PMID 15383276, 16713569]; MAD2L1BP (IP) [PMID 16169070]; SYN1 (IP) [PMID 16169070]; ARIH2 (IP) [PMID 16169070]; SNRPD2 (IP) [PMID 16169070]
Interacts with: SNRPD1 (Y2H) [PMID 16169070]; SOX9 [PMID 18390577]; SAT1 (IP) [PMID 16169070]; BMI1 (Y2H) [PMID 16169070, 17145710]; LMNA (IP) [PMID 16169070]; ATXN1 (Y2H) [PMID 17110330, 17145710]; OGFOD2 (Y2H) [PMID 16169070, 17145710]; BCL3 (IP) [PMID 16713569]; SNAPIN (IP) [PMID 16169070]; GSTO1 (IP) [PMID 16169070]; GADD45G (IP) [PMID 15383276, 16713569]; KPNA3 (IP) [PMID 16713569]; DLEU1 (IP) [PMID 16169070]; RGL2 (IP) [PMID 16169070]; PTPRS (IP) [PMID 16169070]; CSTF2 (IP) [PMID 16169070, 16713569]; CEP126 (Y2H) [PMID 17145710]; CDK5RAP2 (IP) [PMID 16169070]; LRIF1 (Y2H) [PMID 15383276]; COXFA4L2 (Y2H) [PMID 16169070]; POLR3F (IP) [PMID 16169070]; GEMIN7 (IP) [PMID 16169070]; ZNF24 (IP) [PMID 16169070]; RUVBL2 (Y2H) [PMID 11188926, 17145710]; PTPN4 (IP) [PMID 16169070]
Interacts with: PRKDC [PMID 16904321]; CDC42 (IP) [PMID 16169070]; GET4 (IP) [PMID 16169070]; RHOXF1 (Y2H) [PMID 16169070]; KIF1B (Y2H) [PMID 16169070]; PML [PMID 19150978]; POLE2 (IP) [PMID 16169070]; RUVBL1 (Y2H) [PMID 11188926, 17145710]; RIF1 (Y2H) [PMID 15383276]; RFLNB (Y2H) [PMID 16169070, 17145710]; APBB1 (IP) [PMID 16713569]; BARD1 (IP) [PMID 15383276, 16713569]; TRRAP (Y2H) [PMID 17145710]; CRELD1 (IP) [PMID 16169070]; DYRK3 (Y2H) [PMID 16169070]; CCT7 (IP) [PMID 16169070]